(LRha)2 (LRha2Ac4Ac)1 (LRha4Ac)1
KEGG glycan G07984

[Properties]
Mass: 728.7
Composition: (LRha)2 (LRha2Ac4Ac)1 (LRha4Ac)1

[Cross-references]
CCSD
GlyTouCan: G77211ZS
JCGGDB: JCGG-STR013627
